Organism: Homo sapiens

Receptors in cell-cell communication lists:
JAG 1/2: listed by Kirouac 2010

Ligand: Notch homolog 3 (NOTCH3)